monogalactosyldiacylglycerol synthase
Rhea reaction RHEA:14945

Enzyme classification: EC 2.4.1.46, monogalactosyldiacylglycerol synthase
Equation: a 1,2-diacyl-sn-glycerol + UDP-alpha-D-galactose = a 1,2-diacyl-3-O-(beta-D-galactosyl)-sn-glycerol + UDP + H(+)
Left side:
- a 1,2-diacyl-sn-glycerol [1,2-diacyl-sn-glycerol]: CHEBI:17815; formula C5H6O5R2, charge 0; SMILES [1*]C(=O)OC[C@H](CO)OC([2*])=O
- UDP-alpha-D-galactose [UDP-α-D-galactose(2−)]: CHEBI:66914; formula C15H22N2O17P2, charge -2; SMILES O=c1ccn([C@@H]2O[C@H](COP(=O)([O-])OP(=O)([O-])O[C@H]3O[C@H](CO)[C@H](O)[C@H](O)[C@H]3O)[C@@H](O)[C@H]2O)c(=O)[nH]1
Right side:
- a 1,2-diacyl-3-O-(beta-D-galactosyl)-sn-glycerol [1,2-diacyl-3-β-D-galactosyl-sn-glycerol]: CHEBI:17615; formula C11H16O10R2, charge 0; SMILES [1*]C(=O)OC[C@H](CO[C@@H]1O[C@H](CO)[C@H](O)[C@H](O)[C@H]1O)OC([2*])=O
- UDP [UDP(3−)]: CHEBI:58223; formula C9H11N2O12P2, charge -3; SMILES O=c1ccn([C@@H]2O[C@H](COP(=O)([O-])OP(=O)([O-])[O-])[C@@H](O)[C@H]2O)c(=O)[nH]1
- H(+) [hydron]: CHEBI:15378; formula H, charge 1; SMILES [H+]
Reaction SMILES (left to right): [1*]C(=O)OC[C@H](CO)OC([2*])=O.O=C1C=CN([C@@H]2O[C@H](COP(=O)([O-])OP(=O)([O-])O[C@H]3O[C@H](CO)[C@H](O)[C@H](O)[C@H]3O)[C@@H](O)[C@H]2O)C(=O)N1>>[1*]C(=O)OC[C@H](CO[C@@H]1O[C@H](CO)[C@H](O)[C@H](O)[C@H]1O)OC([2*])=O.O=C1C=CN([C@@H]2O[C@H](COP(=O)([O-])OP(=O)([O-])[O-])[C@@H](O)[C@H]2O)C(=O)N1.[H+]
Status: approved, chemically balanced.
Gene Ontology function: GO:0046509 1,2-diacylglycerol 3-beta-galactosyltransferase activity
Cross-references: MetaCyc 2.4.1.46-RXN; KEGG R02691
General form of 3 reaction(s):
- 1,2-di-(9Z-octadecenoyl)-sn-glycerol + UDP-alpha-D-galactose = 1,2-di-(9Z-octadecenoyl)-3-beta-D-galactosyl-sn-glycerol + UDP + H(+) (RHEA:48480)
- 1,2-di-(9Z,12Z-octadecadienoyl)-sn-glycerol + UDP-alpha-D-galactose = 1,2-di-(9Z,12Z-octadecadienoyl)-3-beta-D-galactosyl-sn-glycerol + UDP + H(+) (RHEA:48492)
- 1-(9Z-octadecenoyl)-2-hexadecanoyl-sn-glycerol + UDP-alpha-D-galactose = 1-(9Z-octadecenoyl)-2-hexadecanoyl-3-beta-D-galactosyl-sn-glycerol + UDP + H(+) (RHEA:48496)

Enzymes curated in Swiss-Prot (13 proteins, 9 organisms):
- Arabidopsis thaliana (Mouse-ear cress): MGD1, Monogalactosyldiacylglycerol synthase 1, chloroplastic (O81770; physiological direction left-to-right; experimental; PMID:20023301, PMID:26935252); MGD2, Monogalactosyldiacylglycerol synthase 2, chloroplastic (O82730; physiological direction left-to-right; experimental; PMID:11553816); MGD3, Monogalactosyldiacylglycerol synthase 3, chloroplastic (Q9SI93; physiological direction left-to-right; experimental; PMID:11553816)
- Mycoplasmoides genitalium (strain ATCC 33530 / DSM 19775 / NCTC 10195 / G37) (Mycoplasma genitalium): MG335.2, Processive diacylglycerol beta-glycosyltransferase (Q9ZB73; experimental; PMID:21835921)
- Mycoplasmoides pneumoniae (strain ATCC 29342 / M129 / Subtype 1) (Mycoplasma pneumoniae): MPN_483, Processive diacylglycerol beta-glycosyltransferase (P75302; experimental; PMID:17697098)
- Cucumis sativus (Cucumber): Monogalactosyldiacylglycerol synthase, chloroplastic (P93115)
- Glycine max (Soybean) (Glycine hispida): MGD A, Probable monogalactosyldiacylglycerol synthase, chloroplastic (Q9FZL4)
- Nicotiana tabacum (Common tobacco): MGD A, Probable monogalactosyldiacylglycerol synthase, chloroplastic (Q9FZL3)
- Oryza sativa subsp. indica (Rice): MGD2, Probable monogalactosyldiacylglycerol synthase 2, chloroplastic (A2YTP9)
- Oryza sativa subsp. japonica (Rice): MGD3, Probable monogalactosyldiacylglycerol synthase 3, chloroplastic (Q0DWQ1); MGD1, Probable monogalactosyldiacylglycerol synthase 1, chloroplastic (Q69QJ7); MGD2, Probable monogalactosyldiacylglycerol synthase 2, chloroplastic (Q6UTZ2)
- Spinacia oleracea (Spinach): MGD A, Monogalactosyldiacylglycerol synthase, chloroplastic (Q9SM44)

Literature: PMID:17697098, PMID:15590685, PMID:10518794, PMID:5681471, PMID:4838219, PMID:21835921
